Ammonia
Mus musculus, Comparative Toxicogenomics Database, MeSH D000641

Ammonia results in increased expression of mRNA:
- Atp1a2 (PMID 20447429)
- Dazap2 (PMID 11592597)

Ammonia results in increased expression of protein:
- Atp1a2 (PMID 20447429)

Ammonia results in decreased expression of mRNA:
- Atp1a3 (PMID 20447429)

Ammonia results in decreased expression of protein:
- Hspa1a (PMID 12374618)

Ammonia results in increased activity of protein:
- Mpo (PMID 12374618)

Interactions in context:
- AGT protein results in increased chemical synthesis of Ammonia (PMID 18287403)
- AGT protein results in increased secretion of Ammonia (PMID 18287403)
- 4-amino-5-(4-methylphenyl)-7-(tert-butyl)pyrazolo(3,4-d)pyrimidine inhibits the reaction [Ammonia results in increased expression of ATP1A2 mRNA] (PMID 20447429)
- 4-amino-5-(4-methylphenyl)-7-(tert-butyl)pyrazolo(3,4-d)pyrimidine inhibits the reaction [Ammonia results in increased expression of ATP1A2 protein] (PMID 20447429)
- RTKI cpd inhibits the reaction [Ammonia results in increased expression of ATP1A2 mRNA] (PMID 20447429)
- RTKI cpd inhibits the reaction [Ammonia results in increased expression of ATP1A2 protein] (PMID 20447429)
- SRC protein affects the reaction [Ammonia results in increased expression of ATP1A2 mRNA] (PMID 20447429)
- SRC protein affects the reaction [Ammonia results in increased expression of ATP1A2 protein] (PMID 20447429)
- CTNNB1 protein affects the metabolism of Ammonia (PMID 16557553)
- GLS protein affects the secretion of Ammonia (PMID 20719974)
- [Hydrochloric Acid results in decreased expression of GLS protein] which results in increased secretion of Ammonia (PMID 20719974)
- [RHBG protein mutant form results in decreased expression of GLS protein] which results in increased secretion of Ammonia (PMID 20719974)
- dipicolinic acid inhibits the reaction [[GLUD1 protein co-treated with Ketoglutaric Acids co-treated with NADP co-treated with Aminooxyacetic Acid] affects the reaction [Carbon Tetrachloride affects the abundance of Ammonia]] (PMID 26639393)
- [GLUD1 protein co-treated with Ketoglutaric Acids co-treated with NADP co-treated with Aminooxyacetic Acid] affects the reaction [Carbon Tetrachloride affects the abundance of Ammonia] (PMID 26639393)
- GLUL protein affects the metabolism of Ammonia (PMID 19088795, 20064933)
- NFE2L2 gene mutant form results in increased abundance of Ammonia (PMID 29618784)
- OTC protein affects the metabolism of Ammonia (PMID 16677864)
- PDE4A protein affects the susceptibility to Ammonia (PMID 17445227)
- RHBG protein affects the reaction [Hydrochloric Acid results in increased export of Ammonia] (PMID 20719974)
- RHCG protein affects the metabolism of Ammonia (PMID 20462967)
- RHCG protein affects the reaction [Hydrochloric Acid results in increased secretion of Ammonia] (PMID 20462967)
- RHCG protein affects the secretion of Ammonia (PMID 20462967)
- RHCG protein results in increased secretion of Ammonia (PMID 19321595)
- SLC9A4 protein affects the metabolism of Ammonia (PMID 20484819)
- SLC9A4 protein affects the reaction [Hydrochloric Acid results in increased secretion of Ammonia] (PMID 20484819)
- SLC9A4 protein affects the uptake of Ammonia (PMID 20484819)

Effects on cell and tissue processes:
- [Acetaminophen affects ammonium homeostasis] which results in increased abundance of Ammonia, in Plasma (PMID 37491939)
- [Acetaminophen affects ammonium homeostasis] which results in increased abundance of Ammonia, in Brain (PMID 37491939)
- [arsenite affects ammonium homeostasis] which results in increased abundance of Ammonia, in Lung (PMID 38703806)
- [arsenite affects ammonium homeostasis] which results in increased abundance of Ammonia, in Serum (PMID 38703806)
- Sodium Benzoate inhibits the reaction [[arsenite affects ammonium homeostasis] which results in increased abundance of Ammonia], in Lung (PMID 38703806)
- Sodium Benzoate inhibits the reaction [[arsenite affects ammonium homeostasis] which results in increased abundance of Ammonia], in Serum (PMID 38703806)
- [Tetrachlorodibenzodioxin affects ammonium homeostasis] which results in increased abundance of Ammonia, in Serum (PMID 38013089)
